CellML model: ten_tusscher_model_2004_ICaL

Publication: PMID 14656705

This is the CellML description of the L-type calcium current from the ten Tusscher et al. 2004 mathematical model of human ventricular cellular action potential.
Ventricular Myocyte cardiac electrophysiology L-type calcium channel
Here we calculate the L-type calcium current. We expect the time, membrane potential, and conductance to be set externally, and we provide access to the gating variables and the calculated current. This component encapsulates all others in this model.

Component ICaL
  ICaL = g_CaL * d * f * fCa * 4 * V * F^2 / (R * T) * (Cai * exp(2 * V * F / (R * T)) - 0.341 * Cao) / (exp(2 * V * F / (R * T)) - 1)
Component d_gate
  values: d = d_initial
  d_infinity = 1 / (1 + exp((-5 - V) / 7.5))
  alpha_d = 1.4 / (1 + exp((-35 - V) / 13)) + 0.25
  beta_d = 1.4 / (1 + exp((5 + V) / 5))
  gamma_d = 1 / (1 + exp((50 - V) / 20))
  tau_d = 1 * alpha_d * beta_d + gamma_d
  d(d)/dtime = (d_infinity - d) / tau_d
Component f_gate
  values: f = f_initial
  f_infinity = 1 / (1 + exp((20 + V) / 7))
  tau_f = 1125 * exp((-(V + 27)^2) / 240) + 165 / (1 + exp((25 - V) / 10)) + 80
  d(f)/dtime = (f_infinity - f) / tau_f
Component fCa_gate
  values: fCa = fCa_initial, tau_fCa = 2 ms
  fCa_infinity = (alpha_fCa + beta_fCa + gamma_fCa + 0.23) / 1.46
  alpha_fCa = 1 / (1 + (Cai / 0.000325)^8)
  beta_fCa = 0.1 / (1 + exp((Cai - 0.0005) / 0.0001))
  gamma_fCa = 0.2 / (1 + exp((Cai - 0.00075) / 0.0008))
  d(fCa)/dtime = {0 if fCa_infinity > fCa and V > -60; otherwise (fCa_infinity - fCa) / tau_fCa}